penigequinolone A biosynthetic gene cluster from Penicillium thymicola (MIBiG BGC0001372)

Organism: Penicillium thymicola (NCBI taxon 293382)
Biosynthetic class: terpene
Locus: KX528209.1
Annotation: completeness unknown, quality questionable.

Compounds
- penigequinolone A: C27H33NO6, 467.2308 Da; SMILES CC1(CCC(OC1)(C)/C=C/C2=C(C3=C(C=C2)NC(=O)C(C3(C4=CC=C(C=C4)OC)O)OC)O)C; bioactivity: herbicidal at 0.01 mg/mL; database ids pubchem:42602890

Genes, in cluster order
- ANY57879.1 (432 aa, + strand): PenA. predicted role: other
- ANY57880.1 (445 aa, - strand): PenB. predicted role: biosynthetic, additional; domains p450
- ANY57881.1 (398 aa, - strand): PenC. predicted role: biosynthetic, additional
- ANY57882.1 (277 aa, - strand): PenD. predicted role: biosynthetic, additional; domain order PKS_KR
- ANY57883.1 (475 aa, + strand): PenE. predicted role: other
- ANY57884.1 (362 aa, + strand): PenF
- ANY57885.1 (434 aa, + strand): PenG. predicted role: biosynthetic; domains dmat
- ANY57886.1 (574 aa, - strand): PenH. predicted role: biosynthetic, additional
- ANY57887.1 (459 aa, + strand): PenI. predicted role: biosynthetic; domains dmat
- ANY57888.1 (199 aa, + strand): PenJ. predicted role: biosynthetic, additional
- ANY57889.1 (420 aa, - strand): PenK. predicted role: biosynthetic, additional
- ANY57890.1 (720 aa, - strand): PenL
- ANY57891.1 (312 aa, + strand): PenM. predicted role: biosynthetic, additional; domains PhyH
- ANY57892.1 (2797 aa, + strand): PenN. predicted role: biosynthetic; domain order AMP-binding - PP-binding - Condensation_LCL - AMP-binding - nMT - PCP - Condensation_DCL

References: PMID 25859931, doi:10.1016/0040-4039(96)00978-1